Possible Homo sapiens genes, matched automatically to the figure's text: CCN1, ENG, TGFBR1, PIGF

Caption: Schematic diagram of CCN1-mediated signaling pathway in pregnant women with SARS-CoV-2-infection. Upon SARS-CoV-2 infection, ROS increase rapidly, triggering immune cell activation and instigating a systemic cytokine storm. These cytokines enter the placental tissue through the blood circulation. In the placenta, SARS-CoV-2 upregulates the inflammatory factor CCN1 and activates its downstream effector NF-κB. This signaling cascade may subsequently recruit monocytes, macrophages, and lymphocytes to the placental tissue, leading to additional cytokine secretion. The excessive cytokines may induce the synthesis and release of abundant anti-angiogenic factors within the placenta, ultimately causing disruption of endothelial function and vascular fibrosis
Paper: CCN1-Mediated Signaling in Placental Villous Tissues after SARS-CoV-2 Infection in Term Pregnant Women: Implications for Dysregulated Angiogenesis. Yuyang Ma, et al. Curr Issues Mol Biol. 2024 Apr;46(4). PMC11049059, F8
Pathway figure: CCN1-mediated signaling pathway in pregnant women with SARS-CoV-2-infection
